L-arginine biosynthesis in Nitrobacter winogradskyi (strain ATCC 25391 / DSM 10237 / CIP 104748 / NCIMB 11846 / Nb-255)

Class: Amino-acid biosynthesis

Sub-pathway: L-arginine from L-ornithine and carbamoyl phosphate
Step 1 of 3: Ornithine carbamoyltransferase, gene argF (Nwi_0514), UniProt Q3SVB0, EC 2.1.3.3
  carbamoyl phosphate + L-ornithine = L-citrulline + phosphate + H(+) [RHEA:19513]
  Location: Cytoplasm
  Function: Reversibly catalyzes the transfer of the carbamoyl group from carbamoyl phosphate (CP) to the N(epsilon) atom of ornithine (ORN) to produce L-citrulline.
  Evidence for the pathway: by sequence model
Step 2 of 3: Argininosuccinate synthase, gene argG (Nwi_2803), UniProt Q3SNT5, EC 6.3.4.5
  L-citrulline + L-aspartate + ATP = 2-(N(omega)-L-arginino)succinate + AMP + diphosphate + H(+) [RHEA:10932]
  Location: Cytoplasm
  Evidence for the pathway: by sequence model
Step 3 of 3: Argininosuccinate lyase, gene argH (Nwi_0715), UniProt Q3SUR0, EC 4.3.2.1
  2-(N(omega)-L-arginino)succinate = fumarate + L-arginine [RHEA:24020]
  Location: Cytoplasm
  Evidence for the pathway: by sequence model

Sub-pathway: L-ornithine and N-acetyl-L-glutamate from L-glutamate and N(2)-acetyl-L-ornithine (cyclic)
Step 1 of 1: Arginine biosynthesis bifunctional protein ArgJ, gene argJ (Nwi_0388), UniProt Q3SVN6, EC 2.3.1.35, 2.3.1.1
  N(2)-acetyl-L-ornithine + L-glutamate = N-acetyl-L-glutamate + L-ornithine [RHEA:15349]
  L-glutamate + acetyl-CoA = N-acetyl-L-glutamate + CoA + H(+) [RHEA:24292]
  Location: Cytoplasm
  Function: Catalyzes two activities which are involved in the cyclic version of arginine biosynthesis: the synthesis of N-acetylglutamate from glutamate and acetyl-CoA as the acetyl donor, and of ornithine by transacetylation between N(2)-acetylornithine and glutamate.
  Evidence for the pathway: by sequence model

Sub-pathway: N(2)-acetyl-L-ornithine from L-glutamate
Step 1 of 4: Arginine biosynthesis bifunctional protein ArgJ, gene argJ (Nwi_0388), UniProt Q3SVN6, EC 2.3.1.35, 2.3.1.1
  N(2)-acetyl-L-ornithine + L-glutamate = N-acetyl-L-glutamate + L-ornithine [RHEA:15349]
  L-glutamate + acetyl-CoA = N-acetyl-L-glutamate + CoA + H(+) [RHEA:24292]
  Location: Cytoplasm
  Evidence for the pathway: by sequence model
Step 2 of 4: Acetylglutamate kinase, gene argB (Nwi_3071), UniProt Q3SN22, EC 2.7.2.8
  N-acetyl-L-glutamate + ATP = N-acetyl-L-glutamyl 5-phosphate + ADP [RHEA:14629]
  Location: Cytoplasm
  Evidence for the pathway: by sequence model
